# UDP-galactopyranose mutase
EC 5.4.99.9
Class: Isomerases > Intramolecular transferases > Transferring other groups
Systematic name: UDP-alpha-D-galactopyranose furanomutase
Also called: UGM; UDP-D-galactopyranose furanomutase

[Reaction]
  UDP-alpha-D-galactopyranose = UDP-alpha-D-galactofuranose

[Reactions in KEGG]
  UDP-L-arabinose <=> UDP-L-arabinofuranose (R09009)
  UDP-alpha-D-galactose <=> UDP-alpha-D-galactofuranose (R00505)

[Substrates]
  UDP-alpha-D-galactopyranose

[Products]
  UDP-alpha-D-galactofuranose

[Pathways]
  Galactose metabolism (map00052)
  Amino sugar and nucleotide sugar metabolism (map00520)
  Metabolic pathways (map01100)

[Comment]
  A flavoenzyme which generates UDP-alpha-D-glactofuranose required for cell wall formation in bacteria, fungi, and protozoa.

[Orthologs]
  UDP-galactopyranose mutase (UGM, K28214)
  UDP-galactopyranose mutase (glf, K01854): E. coli glf

[History]
  EC 5.4.99.9 created 1984, modified 2012

[References]
  Trejo AG et al. Uridine diphosphate alpha-D-galactofuranose, an intermediate in the biosynthesis of galactofuranosyl residues. Biochem J 117:637-9 (1970) PMID:5419754
  Karunan Partha S et al. Expression, purification and preliminary X-ray crystallographic analysis of UDP-galactopyranose mutase from Deinococcus radiodurans. Acta Crystallogr Sect F Struct Biol Cryst Commun 65:843-5 (2009) PMID:19652355
  Dhatwalia R et al. Crystal structures and small-angle x-ray scattering analysis of UDP-galactopyranose mutase from the pathogenic fungus Aspergillus fumigatus. J Biol Chem 287:9041-51 (2012) PMID:22294687
  van Straaten KE et al. Towards the crystal structure elucidation of eukaryotic UDP-galactopyranose mutase. Acta Crystallogr Sect F Struct Biol Cryst Commun 68:455-9 (2012) PMID:22505419
